trans-tetratriaconta-2-enoyl-CoA (cpd47567) in ModelSEED biochemistry

formula C55H96N7O17P3S, charge -4, mass 1252.381; SMILES CCCCCCCCCCCCCCCCCCCCCCCCCCCCCCC/C=C/C(=O)SCCNC(=O)CCNC(=O)[C@H](O)C(C)(C)COP(=O)([O-])OP(=O)([O-])OC[C@H]1O[C@@H](n2cnc3c(N)ncnc32)[C@H](O)[C@@H]1OP(=O)([O-])[O-]; InChIKey DQTHNUNUDLADDL-CBDPZSJASA-J

MetaCyc CPD-22018

Formed in:
- (3R)-3-hydroxytetratriacontanoyl-CoA <=> H2O + trans-tetratriaconta-2-enoyl-CoA (rxn60680)
Consumed in:
- NADPH + H+ + trans-tetratriaconta-2-enoyl-CoA => NADP + tetratriacontanoyl-CoA (rxn58567)